# BCHE-CLU complex

Organism: Homo sapiens
Source: CORUM
Cell line: human blood serum
Purification: affinity chromatography technology; coimmunoprecipitation; mass spectrometry studies of complexes; pull down
Reference: PMID 34639003

Butyrylcholinesterase (BChE), an enzyme existing mainly as a glycosylated soluble tetramer, plays an important role in the metabolism of many drugs. Binding studies revealed that BChE interacts with a number of proteins in the human serum. Pull-down studies showed that probably all detected keratin and the immune system proteins bind non-specifically, while proteins, i.e., ApoA-I, clusterin, vitronectin, and serum albumin, seem to bind more specifically to BChE protein.

Subunits (2):
- BCHE (butyrylcholinesterase): Cholinesterase
- CLU (clusterin): Clusterin

Functions: cholinesterase activity
Drugs: Tacrine was withdrawn from the market in 2013 due to its hepatotoxicity (PMID: 31311169).
